# unsym-Bis(4'-chlorophenyl)ethylene
KEGG compound C06642
Also called: DDNU

[Properties]
* Formula: C14H10Cl2
* Exact mass: 248.016
* Mol weight: 249.1352

[Reactions]
* 1-Chloro-2,2-bis(4'-chlorophenyl)ethane <=> unsym-Bis(4'-chlorophenyl)ethylene + Hydrochloric acid (R05385, EC 4.5.1.-)
* 2,2-Bis(4'-chlorophenyl)ethanol <=> unsym-Bis(4'-chlorophenyl)ethylene + H2O (R05478)

[Cross-references]
* CAS: 2642-81-1
* PubChem: 8868
* 3DMET: B01011
* NIKKAJI: J3.395B
